Reaction: S-adenosyl-L-homocysteine + H(+) + 3-Polyprenyl-4-hydroxy-5-methoxybenzoate = S-adenosyl-L-methionine + 3-Polyprenyl-4,5-dihydroxybenzoate
Mass and charge balanced.
Compounds:
- S-adenosyl-L-homocysteine (MNXM1102167; chebi:57856), C14H20N6O5S, charge 0, SMILES NC1=NC=NC2=C1N=CN2[C@@H]1O[C@H](CSCC[C@H]([NH3+])C(=O)[O-])[C@@H](O)[C@H]1O
- H(+) (MNXM1; mnx:PROTON), H, charge 1, SMILES [H+]
- 3-Polyprenyl-4-hydroxy-5-methoxybenzoate (MNXM737011; hmdb:HMDB0060379), C18H24O4, charge 0, SMILES COC1=C(O)C(C/C=C(\C)CCC=C(C)C)=CC(C(=O)O)=C1
- S-adenosyl-L-methionine (MNXM1363767; chebi:59789), C15H23N6O5S, charge 1, SMILES C[S+](CC[C@H]([NH3+])C(=O)[O-])C[C@H]1O[C@@H](N2C=NC3=C2N=CN=C3N)[C@H](O)[C@@H]1O
- 3-Polyprenyl-4,5-dihydroxybenzoate (MNXM739465; chebi:174768), C17H22O4, charge 0, SMILES CC(C)=CCC/C(C)=C/CC1=C(O)C(O)=CC(C(=O)O)=C1

The same reaction in each source database:
- ModelSEED: S-Adenosyl-L-methionine + 3-Polyprenyl-4,5-dihydroxybenzoate = S-Adenosyl-homocysteine + H+ + 3-Polyprenyl-4-hydroxy-5-methoxybenzoate

Names: S-adenosyl-L-methionine:3-Polyprenyl-4,5-dihydroxylate 5-O-methyltransferase; R08771; S-adenosyl-L-methionine:3-Polyprenyl-4,5-dihydroxylate; S-adenosyl-L-methionine:3-Polyprenyl-4,5-dihydroxylate5-O-methyltransferase; rxn1025_m; polyprenyldihydroxybenzoate methyltransferase
EC numbers: 2.1.1.114 (polyprenyldihydroxybenzoate methyltransferase)
Source identifiers: ModelSEED rxn14042, ModelSEED rxn33763
MetaNetX MNXR151934
